Litaf: innate immunity interactions
Curated in InnateDB. Organism: Mus musculus.

Litaf physically interacts with Stat6 (physical interaction). coimmunoprecipitation, macrophage, PMID 15793005
Zfp322a interacts with Litaf (physical association; Litaf dna). chromatin immunoprecipitation array, embryonic stem cell line, PMID 24550733